Organism: Homo sapiens

Regulation collected from pathway and interaction resources:
- NFKB1 complex induces transcription of [this gene product] [ExTRI, TRRUST; PMID 15522867, 15527973, 16513645, 20220144]
- NFKB1+NFKB2 complex induces transcription of [this gene product] [ExTRI, TRRUST; PMID 15522867, 15527973, 16513645, 20220144]
- NFKB1+REL complex induces transcription of [this gene product] [ExTRI, TRRUST; PMID 15522867, 15527973, 16513645, 20220144]
- NFKB1+RELA complex induces transcription of [this gene product] [ExTRI, TRRUST; PMID 15522867, 15527973, 16513645, 20220144]
- NFKB1+RELB complex induces transcription of [this gene product] [ExTRI, TRRUST; PMID 15522867, 15527973, 16513645, 20220144]
- NFKB2 complex induces transcription of [this gene product] [ExTRI, TRRUST; PMID 15522867, 15527973, 16513645, 20220144]
- NFKB2+REL complex induces transcription of [this gene product] [ExTRI, TRRUST; PMID 15522867, 15527973, 16513645, 20220144]
- NFKB2+RELA complex induces transcription of [this gene product] [ExTRI, TRRUST; PMID 15522867, 15527973, 16513645, 20220144]
- NFKB2+RELB complex induces transcription of [this gene product] [ExTRI, TRRUST; PMID 15522867, 15527973, 16513645, 20220144]
- REL complex induces transcription of [this gene product] [ExTRI, TRRUST; PMID 15522867, 15527973, 16513645, 20220144]
- RELA complex induces transcription of [this gene product] [ExTRI, TRRUST; PMID 15522867, 15527973, 16513645, 20220144]
- RELA+RELB complex induces transcription of [this gene product] [ExTRI, TRRUST; PMID 15522867, 15527973, 16513645, 20220144]
- RELB complex induces transcription of [this gene product] [ExTRI, TRRUST; PMID 15522867, 15527973, 16513645, 20220144]
- REL+RELA complex induces transcription of [this gene product] [ExTRI, TRRUST; PMID 15522867, 15527973, 16513645, 20220144]
- REL+RELB complex induces transcription of [this gene product] [ExTRI, TRRUST; PMID 15522867, 15527973, 16513645, 20220144]
- AR (Androgen receptor) regulates transcription of [this gene product] [HTRIdb; PMID 20610535]
- CREB1 (Cyclic AMP-responsive element-binding protein 1) induces transcription of [this gene product] [GEREDB, Pavlidis2021; PMID 15527973]
- FOXP3 (Forkhead box protein P3) regulates transcription of [this gene product] [HTRIdb; PMID 20554955]
- NFKB1 (Nuclear factor NF-kappa-B p105 subunit) induces transcription of [this gene product] [ENCODE-proximal, TRRUST, DoRothEA confidence D; PMID 20220144]
- RELA (Transcription factor p65) induces transcription of [this gene product] [HOCOMOCO, JASPAR, ReMap, TRRUST, DoRothEA confidence B; PMID 20220144]
- STAT1 (Signal transducer and activator of transcription 1-alpha/beta) regulates transcription of [this gene product] [PAZAR, ReMap, DoRothEA confidence B; PMID 17558387]
- hsa-miR-124-3p targets the mRNA of [this gene product] [miRTarBase; PMID 19502795]
- Binding partners, no direction known: NFKB1 [BioGRID, CancerCellMap, HPRD, InnateDB, KEGG, Lit-BM-17, Macrophage, NetPath; PMID 11356851, 15241416, 16513645, 19783680, 21224476, 21988832, 17349209, 17561400]

Intercellular roles and location: intracellular, receptor
NetPath pathways: Tumor necrosis factor (TNF) alpha

Target: NFKBIZ
Identifier: Q9BYH8
Protein name: NF-kappa-B inhibitor zeta